SPACA7 (Homo sapiens): relations recorded in Comparative Toxicogenomics Database

SPACA7 is affected by benzo[a]pyrene [PMID 27901495]; lead(0) [PMID 19921347].